Target: KRT27
Organism: Homo sapiens
Identifier: Q7Z3Y8
Protein name: Keratin, type I cytoskeletal 27

Regulation collected from pathway and interaction resources:
1. IGF1R (Insulin-like growth factor 1 receptor) acts on KRT27 [HPRD, PhosphoPoint; PMID 15629149]
2. INSR (Insulin receptor) acts on KRT27 [HPRD, PhosphoPoint; PMID 15629149]
3. INSRR (Insulin receptor-related protein) acts on KRT27 [HPRD, PhosphoPoint; PMID 10329736]
4. FOXP3 (Forkhead box protein P3) regulates transcription of KRT27 [HTRIdb; PMID 20554955]
5. Binding partners, no direction known: AARD [HuRI, IntAct; PMID 32296183]; BFSP1 [HINT, HuRI; PMID 33961781]; GAS8 [HINT, HuRI, IntAct; PMID 33961781, 32296183]; HOOK3 [HINT, HuRI, IntAct; PMID 33961781, 32296183]; KRT79 [HuRI, IntAct; PMID 32296183]; SGF29 [HINT, HuRI, IntAct; PMID 33961781, 32296183]; SNAPIN [HINT, HuRI, IntAct; PMID 33961781, 32296183]; TXLNA [HINT, HuRI, IntAct; PMID 33961781, 32296183]

Intercellular roles and location: ecm, intracellular